Organism: Pseudomonas aeruginosa PAO1
Source: Abasy Atlas

Repressed targets (2):
- cupA1 (PA2128), fimbrial subunit CupA1: strong evidence
- aotJ (PA0888), arginine/ornithine binding protein AotJ: strong evidence

Regulon: PA2667 regulon
Regulator gene: hypothetical protein
